4-biphenylamine
organism not stated, Comparative Toxicogenomics Database, MeSH C006757

Interactions in context:
- CYP1A2 protein results in increased oxidation of 4-biphenylamine (PMID 24857880)
- NAT1 protein results in increased metabolism of 4-biphenylamine (PMID 21837760)
